MUC16: innate immunity interactions
Curated in InnateDB. Organism: Homo sapiens.

- LGALS3 interacts with MUC16 (physical association). pull down, epithelial cell, corneal epithelium, PMID 19556244; pull down, epithelial cell, cervical cancer cell line, PMID 12615972
- MUC16 interacts with EGR1 (physical association; MUC16 dna). chromatin immunoprecipitation assay, prostate cancer cell line, PMID 19032775
- MUC16 interacts with LGALS1 (physical association). pull down, epithelial cell, cervical cancer cell line, PMID 12615972; affinity chromatography technology, PMID 12615972